Reaction: [(1->4)-beta-D-xylan](n) + UDP-alpha-D-xylose = [(1->4)-beta-D-xylan](n+1) + UDP
Not balanced or not checked.
Compounds:
- [(1->4)-beta-D-xylan](n) (MNXM1088962; rheaP:9548)
- UDP-alpha-D-xylose (MNXM1363954; chebi:57632), C14H20N2O16P2, charge -2, SMILES O=C1C=CN([C@@H]2O[C@H](COP(=O)([O-])OP(=O)([O-])O[C@H]3OC[C@@H](O)[C@H](O)[C@H]3O)[C@@H](O)[C@H]2O)C(=O)N1
- [(1->4)-beta-D-xylan](n+1) (MNXM1088963; rheaP:9549)
- UDP (MNXM1102128; chebi:58223), C9H11N2O12P2, charge -3, SMILES O=C1C=CN([C@@H]2O[C@H](COP(=O)([O-])OP(=O)([O-])[O-])[C@@H](O)[C@H]2O)C(=O)N1

The same reaction in each source database:
- Rhea: [(1->4)-beta-D-xylan](n) + UDP-alpha-D-xylose = [(1->4)-beta-D-xylan](n+1) + UDP + H(+)

Names: 1,4-beta-D-xylan synthase
EC numbers: 2.4.2.24 (1,4-beta-D-xylan synthase)
Source identifiers: Rhea 15289
MetaNetX MNXR165722
